Pathway: L-methionine biosynthesis via de novo pathway
Organism: Pseudomonas aeruginosa (strain LESB58)

Class: Amino-acid biosynthesis

Sub-pathway: L-methionine from L-homocysteine (MetE route)
Step 1 of 1: 5-methyltetrahydropteroyltriglutamate--homocysteine methyltransferase, gene metE (PLES_33961), UniProt B7VAU6, EC 2.1.1.14
  5-methyltetrahydropteroyltri-L-glutamate + L-homocysteine = tetrahydropteroyltri-L-glutamate + L-methionine [RHEA:21196]
  Cofactors: Zn(2+)
  Function: Catalyzes the transfer of a methyl group from 5-methyltetrahydrofolate to homocysteine resulting in methionine formation.
  Evidence for the pathway: by sequence model

Sub-pathway: O-succinyl-L-homoserine from L-homoserine
Step 1 of 1: Homoserine O-succinyltransferase, gene metXS (PLES_03871), UniProt B7V3X6, EC 2.3.1.46
  L-homoserine + succinyl-CoA = O-succinyl-L-homoserine + CoA [RHEA:22008]
  Location: Cytoplasm
  Evidence for the pathway: by sequence model
